# Tosufloxacin
KEGG drug group DG01217

## Class
* Antibacterial
* DG01550  Quinolone
* DG01549  Fluoroquinolone

## Members
* D02317  Tosufloxacin (USAN)
* D01996  Tosufloxacin tosylate hydrate (JP19)  <JP>

## Comment
* ATC code: J01MA22 S01AE09
